SLITRK6: pathway-derived functional interactions
Reactome functional interaction network. Organism: Homo sapiens.

- SLITRK6 is functionally linked, without direction, to [same complex, shared input] PTPRD.